Left side:
- N-acetyl-D-muramate [2-acetamido-3-O-[(1R)-1-carboxylatoethyl]-2-deoxy-D-glucopyranose]: CHEBI:28881; formula C11H18NO8, charge -1; SMILES CC(=O)N[C@H]1C(O)O[C@H](CO)[C@@H](O)[C@@H]1O[C@H](C)C(=O)[O-]
- ATP [ATP(4−)]: CHEBI:30616; formula C10H12N5O13P3, charge -4; SMILES Nc1ncnc2c1ncn2[C@@H]1O[C@H](COP(=O)([O-])OP(=O)([O-])OP(=O)([O-])[O-])[C@@H](O)[C@H]1O
Right side:
- N-acetyl-D-muramate 6-phosphate [N-acetylmuramate 6-phosphate]: CHEBI:58722; formula C11H17NO11P, charge -3; SMILES CC(=O)N[C@H]1C(O)O[C@H](COP(=O)([O-])[O-])[C@@H](O)[C@@H]1O[C@H](C)C(=O)[O-]
- ADP [ADP(3−)]: CHEBI:456216; formula C10H12N5O10P2, charge -3; SMILES Nc1ncnc2c1ncn2[C@@H]1O[C@H](COP(=O)([O-])OP(=O)([O-])[O-])[C@@H](O)[C@H]1O
- H(+) [hydron]: CHEBI:15378; formula H, charge 1; SMILES [H+]
Reaction SMILES (left to right): CC(=O)N[C@H]1C(O)O[C@H](CO)[C@@H](O)[C@@H]1O[C@H](C)C(=O)[O-].NC1=NC=NC2=C1N=CN2[C@@H]1O[C@H](COP(=O)([O-])OP(=O)([O-])OP(=O)([O-])[O-])[C@@H](O)[C@H]1O>>CC(=O)N[C@H]1C(O)O[C@H](COP(=O)([O-])[O-])[C@@H](O)[C@@H]1O[C@H](C)C(=O)[O-].NC1=NC=NC2=C1N=CN2[C@@H]1O[C@H](COP(=O)([O-])OP(=O)([O-])[O-])[C@@H](O)[C@H]1O.[H+]
Status: approved, chemically balanced.

Enzymes curated in Swiss-Prot (1 proteins, 1 organisms):
- Clostridium acetobutylicum (strain ATCC 824 / DSM 792 / JCM 1419 / IAM 19013 / LMG 5710 / NBRC 13948 / NRRL B-527 / VKM B-1787 / 2291 / W): murK, N-acetylmuramic acid/N-acetylglucosamine kinase (Q97ML3; experimental; PMID:21784936)

Literature: PMID:36002575, PMID:39304040, PMID:21784936

These participants make up RHEA:51500: N-acetyl-D-muramate + ATP = N-acetyl-D-muramate 6-phosphate + ADP + H(+)
